CyclinD3/CDK6
Type: complex
Organism: Homo sapiens
Identifier: SIGNOR-C234
Members: CCND3, CDK6

Targets:
CyclinD3/CDK6 (complex) up-regulates the activity of RUNX1 by phosphorylation at Ser21, Ser276, Ser397. PMID 21059642
CyclinD3/CDK6 (complex) destabilizes CDC25A by phosphorylation at Ser88, Ser40. PMID 28192398
CyclinD3/CDK6 (complex) down-regulates the activity of PFKL by phosphorylation. PMID 28607489
CyclinD3/CDK6 (complex) down-regulates the activity of PFKM by phosphorylation. PMID 28607489
CyclinD3/CDK6 (complex) down-regulates the activity of PFKP by phosphorylation at Ser679. PMID 28607489
CyclinD3/CDK6 (complex) down-regulates the activity of PKM by phosphorylation at Ser37. PMID 28607489